Pseudomonas aeruginosa PA14 (BioModels MODEL2205090001): D-Glutamine and D-glutamate metabolism
Organism: Pseudomonas aeruginosa UCBPP-PA14
6 reactions and 6 genes.
The model assigns no subsystems; reactions are grouped by the KEGG pathway of their KEGG reaction, so a group may be only a fragment of its pathway.

reaction | equation | compartment | EC | gene rule | PMID
GLUN: Glutaminase | L-Glutamine + H2O => L-Glutamate + Ammonium | cytosol | 6.3.5.5, 1.4.1.13, 1.4.7.1, 3.5.1.2, 3.5.1.38, 4.3.3.6, 6.3.4.2, 6.3.5.2, 6.3.5.4 | PA14_43320 or PA14_46970 | -
GLUDxi: Glutamate dehydrogenase  NAD | L-Glutamate + H2O + NAD+ => 2-Oxoglutarate + H+ + NADH + Ammonium | cytosol | 1.4.1.4, 1.4.1.2, 1.4.1.3 | PA14_24445 | -
GLUR: Glutamate racemase | D-Glutamate <=> L-Glutamate | cytosol | 5.1.1.3 | PA14_61660 | -
UAMAS: UDP-N-acetylmuramoyl-L-alanine synthetase | L-Alanine + ATP + UDP-N-acetylmuramate => ADP + H+ + Phosphate + UDP-N-acetylmuramoyl-L-alanine | cytosol | 6.3.2.8 | PA14_57330 | -
UAMAGS: UDP-N-acetylmuramoyl-L-alanyl-D-glutamate synthetase | ATP + D-Glutamate + UDP-N-acetylmuramoyl-L-alanine => ADP + H+ + Phosphate + UDP-N-acetylmuramoyl-L-alanyl-D-glutamate | cytosol | 6.3.2.9 | PA14_57370 | -
GLUNpp: Glutaminase | L-Glutamine + H2O => L-Glutamate + Ammonium | periplasm | 1.4.1.13, 1.4.7.1, 3.5.1.2, 3.5.1.38, 4.3.3.6, 6.3.4.2, 6.3.5.2, 6.3.5.4, 6.3.5.5 | PA14_46970 | -